Functional roles, each with the reactions it catalyses.

GTP cyclohydrolase I (EC 3.5.4.16) type 1
  H2O + GTP => Formate + H+ + 7,8-Dihydroneopterin 3'-triphosphate (rxn00299)
  H2O + GTP <=> Formamidopyrimidine nucleoside triphosphate (rxn00302)
  2,5-Diamino-6-(5'-triphosphoryl-3',4'-trihydroxy-2'-oxopentyl)- amino-4-oxopyrimidine => H2O + 7,8-Dihydroneopterin 3'-triphosphate (rxn03174)
  H2O + Formamidopyrimidine nucleoside triphosphate <=> Formate + H+ + 2,5-Diaminopyrimidine nucleoside triphosphate (rxn03419)
  2,5-Diaminopyrimidine nucleoside triphosphate <=> 2,5-Diamino-6-(5'-triphosphoryl-3',4'-trihydroxy-2'-oxopentyl)- amino-4-oxopyrimidine (rxn03421)
Ribosomal large subunit pseudouridine synthase A (EC 4.2.1.70)
  Uracil + ribose-5-phosphate <=> H2O + Pseudouridine 5'-phosphate (rxn00776)
tRNA pseudouridine synthase A (EC 4.2.1.70)
  Uracil + ribose-5-phosphate <=> H2O + Pseudouridine 5'-phosphate (rxn00776)
tRNA pseudouridine synthase B (EC 4.2.1.70)
  Uracil + ribose-5-phosphate <=> H2O + Pseudouridine 5'-phosphate (rxn00776)
Cytidine deaminase (EC 3.5.4.5)
  H2O + H+ + Cytidine => NH3 + Uridine (rxn01368)
  H2O + H+ + Deoxycytidine => NH3 + Deoxyuridine (rxn01800)
Selenide,water dikinase (EC 2.7.9.3)
  Phosphate + AMP + 2 H+ + Selenophosphate => H2O + ATP + Selenide (rxn02569)
Cysteine desulfurase (EC 2.8.1.7)
  ATP + L-Tyrosine + L-Cysteine + 1-deoxy-D-xylulose5-phosphate => H2O + CO2 + PPi + AMP + L-Alanine + H+ + 4-Methyl-5--2-phosphoethyl-thiazole + 4-Hydroxy-benzylalcohol (rxn09310)
Thiamine biosynthesis protein thiI
  ATP + L-Tyrosine + L-Cysteine + 1-deoxy-D-xylulose5-phosphate => H2O + CO2 + PPi + AMP + L-Alanine + H+ + 4-Methyl-5--2-phosphoethyl-thiazole + 4-Hydroxy-benzylalcohol (rxn09310)
tRNA(Ile)-lysidine synthetase
  (nothing) <=> Protein biosynthesis (rxn13782)
tRNA (5-methylaminomethyl-2-thiouridylate)-methyltransferase (EC 2.1.1.61)
  (nothing) <=> RNA transcription (rxn13784)
tRNA (Guanine37-N1) -methyltransferase (EC 2.1.1.31)
  (nothing) <=> RNA transcription (rxn13784)
tRNA (cytosine34-2'-O-)-methyltransferase (EC 2.1.1.-)
  (nothing) <=> RNA transcription (rxn13784)

The SEED subsystem above is tRNA modification Bacteria.
Class: RNA Metabolism > RNA processing and modification